Caption: Biosynthetic pathway for the formation of cannflavin A and B in C. sativa and C. indica. This terpenophenolic compound is produced from geranyl diphosphate (GDP) or dimethylallyl diphosphate (DMADP) and the flavonoid chrysoeriol derived from naringenin in C. sativa and C. indica. SAM—S-adenosylmethionine, SAhc—S-adensoylhomocysteine. Enzymes are as follows: CHS—chalcone synthase, CHI—chalcone isomerase, FNS—flavone synthase, F3’H—flavanoid 3’ hydroxylase, CsOMT21—O-methyltransferase 21, CsPT3—prenyltransferase 3.
Paper: Medically Useful Plant Terpenoids: Biosynthesis, Occurrence, and Mechanism of Action. Matthew E. Bergman, et al. Molecules. 2019 Nov;24(21):3961. PMC6864776, F5
Pathway figure: Biosynthetic pathway for the formation of cannflavin A and B in C
